Text mining of the figure suggests these Homo sapiens genes: SSB, ATR, ATM, EGFR, BRCA1, BCL2

Caption: Molecular mechanisms by which estrogens mediate chemoresistance. DNA alterations induce responses to DNA damage (DDR), activating different DNA repair mechanisms: NER, nucleotide excision repair; BER, base excision repair. DNA double-stranded breaks activate ATM and PK DNA effector kinases. ATM is repressed by ER through miR-18a and miR106a, and PK DNA phosphorylates ERα in the 118Ser residue, improving its transcriptional activation and preventing its degradation via proteasome. BRCA-1 represses ERα activity and ER regulates BRCA1 transcriptionally. Single-stranded DNA breaks activate the ATR kinase, which is blocked by non-genomic mREα signaling that activates the PI3K/AKT pathway through c-Src kinase and EGFR. On the other hand, CHK1 and CLASPIN are repressed, inducing the activation of the PI3K/AKT pathway.
Paper: Non-Genomic Actions of Estrogens on the DNA Repair Pathways Are Associated With Chemotherapy Resistance in Breast Cancer. Javier E. Jiménez-Salazar, et al. Front Oncol. 2021;11:631007. PMC8044931, Figure 2
Pathway figure: Molecular mechanisms by which estrogens mediate chemoresistance
